L-lyxonic acid (Homo sapiens): relations recorded in Recon X
Pathway Commons derived these pairs by rule from the database's reactions. Any PMIDs belong to those reactions, and may not test the pair.

L-lyxonic acid is produced from 2,3-diketogulonate [PMID 9296457].